shikonin biosynthesis

Source: MetaCyc pathway diagram

Identifier: PWY-5701

Processes:
1. 4-hydroxybenzoate + geranyl diphosphate => 3-geranyl-4-hydroxybenzoate + diphosphate
   catalysed by: 4-hydroxybenzoate geranyltransferase
2. 3-geranyl-4-hydroxybenzoate => geranylhydroquinone + CO2
3. NADPH + geranylhydroquinone + O2 + H+ => NADP+ + 3''-hydroxy-geranylhydroquinone + H2O
   catalysed by: geranylhydroquinone 3''-hydroxylase (inhibited by acetylshikonin, L-dithiothreitol)
4. 3''-hydroxy-geranylhydroquinone => deoxyshikonin
5. H2O + A + deoxyshikonin => shikonin + A(H2)
